methionine adenosyltransferase
Rhea reaction RHEA:21080 (part 3 of 3)

Enzyme classification: EC 2.5.1.6, methionine adenosyltransferase
Equation: L-methionine + ATP + H2O = S-adenosyl-L-methionine + phosphate + diphosphate
Left side:
- L-methionine [L-methionine zwitterion]: CHEBI:57844; formula C5H11NO2S, charge 0; SMILES CSCC[C@H]([NH3+])C(=O)[O-]
- ATP [ATP(4−)]: CHEBI:30616; formula C10H12N5O13P3, charge -4; SMILES Nc1ncnc2c1ncn2[C@@H]1O[C@H](COP(=O)([O-])OP(=O)([O-])OP(=O)([O-])[O-])[C@@H](O)[C@H]1O
- H2O [water]: CHEBI:15377; formula H2O, charge 0; SMILES O
Right side:
- S-adenosyl-L-methionine [S-adenosyl-L-methionine zwitterion]: CHEBI:59789; formula C15H23N6O5S, charge 1; SMILES C[S+](CC[C@H]([NH3+])C(=O)[O-])C[C@H]1O[C@@H](n2cnc3c(N)ncnc32)[C@H](O)[C@@H]1O
- phosphate [hydrogenphosphate]: CHEBI:43474; formula HO4P, charge -2; SMILES O=P([O-])([O-])O
- diphosphate [diphosphate(3−)]: CHEBI:33019; formula HO7P2, charge -3; SMILES O=P([O-])([O-])OP(=O)([O-])O
Reaction SMILES (left to right): CSCC[C@H]([NH3+])C(=O)[O-].NC1=NC=NC2=C1N=CN2[C@@H]1O[C@H](COP(=O)([O-])OP(=O)([O-])OP(=O)([O-])[O-])[C@@H](O)[C@H]1O.[H]O[H]>>C[S+](CC[C@H]([NH3+])C(=O)[O-])C[C@H]1O[C@@H](N2C=NC3=C2N=CN=C3N)[C@H](O)[C@@H]1O.O=P([O-])([O-])O.O=P([O-])([O-])OP(=O)([O-])O
Status: approved, chemically balanced.
Gene Ontology function: GO:0004478 methionine adenosyltransferase activity
Cross-references: M-CSA M0009; Reactome R-HSA-174391.3; Reactome R-HSA-5603114.2; EcoCyc S-ADENMETSYN-RXN; MetaCyc S-ADENMETSYN-RXN; KEGG R00177

- Proteus mirabilis (strain HI4320): metK, S-adenosylmethionine synthase (B4F1A5; by sequence model)
- Pseudoalteromonas atlantica (strain T6c / ATCC BAA-1087): metK, S-adenosylmethionine synthase (Q15QK1; by sequence model)
- Pseudoalteromonas translucida (strain TAC 125): metK, S-adenosylmethionine synthase (Q3IDQ1; by sequence model)
- Pseudomonas aeruginosa (strain ATCC 15692 / DSM 22644 / CIP 104116 / JCM 14847 / LMG 12228 / 1C / PRS 101 / PAO1): metK, S-adenosylmethionine synthase (Q9I5Z0; by sequence model)
- Pseudomonas aeruginosa (strain LESB58): metK, S-adenosylmethionine synthase (B7V4D3; by sequence model)
- Pseudomonas aeruginosa (strain UCBPP-PA14): metK, S-adenosylmethionine synthase (Q02TL9; by sequence model)
- Pseudomonas entomophila (strain DSM 28517 / CCUG 61470 / CECT 7985 / L48): metK, S-adenosylmethionine synthase (Q1I3X6; by sequence model)
- Pseudomonas fluorescens (strain ATCC BAA-477 / NRRL B-23932 / Pf-5): metK, S-adenosylmethionine synthase (Q4K4I7; by sequence model)
- Pseudomonas fluorescens (strain Pf0-1): metK, S-adenosylmethionine synthase (Q3K5E8; by sequence model)
- Pseudomonas fluorescens (strain SBW25): metK, S-adenosylmethionine synthase (C3K3F5; by sequence model)
- Pseudomonas paraeruginosa (strain DSM 24068 / PA7) (Pseudomonas aeruginosa (strain PA7)): metK, S-adenosylmethionine synthase (A6UZ09; by sequence model)
- Pseudomonas putida (strain ATCC 47054 / DSM 6125 / CFBP 8728 / NCIMB 11950 / KT2440): metK, S-adenosylmethionine synthase (Q88D60; by sequence model)
- Pseudomonas putida (strain ATCC 700007 / DSM 6899 / JCM 31910 / BCRC 17059 / LMG 24140 / F1): metK, S-adenosylmethionine synthase (A5WA00; by sequence model)
- Pseudomonas putida (strain GB-1): metK, S-adenosylmethionine synthase (B0KLZ1; by sequence model)
- Pseudomonas putida (strain W619): metK, S-adenosylmethionine synthase (B1J2Z8; by sequence model)
- Pseudomonas savastanoi pv. phaseolicola (strain 1448A / Race 6) (Pseudomonas syringae pv. phaseolicola (strain 1448A / Race 6)): metK, S-adenosylmethionine synthase (Q48CH3; by sequence model)
- Pseudomonas syringae pv. syringae (strain B728a): metK, S-adenosylmethionine synthase (Q4ZM01; by sequence model)
- Pseudomonas syringae pv. tomato (strain ATCC BAA-871 / DC3000): metK, S-adenosylmethionine synthase (Q88AK7; by sequence model)
- Pseudothermotoga lettingae (strain ATCC BAA-301 / DSM 14385 / NBRC 107922 / TMO) (Thermotoga lettingae): metK, S-adenosylmethionine synthase (A8F5B8; by sequence model)
- Psychrobacter arcticus (strain DSM 17307 / VKM B-2377 / 273-4): metK, S-adenosylmethionine synthase (Q4FTH7; by sequence model)
- Psychrobacter cryohalolentis (strain ATCC BAA-1226 / DSM 17306 / VKM B-2378 / K5): metK, S-adenosylmethionine synthase (Q1QCH2; by sequence model)
- Psychrobacter sp. (strain PRwf-1): metK, S-adenosylmethionine synthase (A5WDU0; by sequence model)
- Psychromonas ingrahamii (strain DSM 17664 / CCUG 51855 / 37): metK, S-adenosylmethionine synthase (A1SZJ9; by sequence model)
- Pyrobaculum aerophilum (strain ATCC 51768 / DSM 7523 / JCM 9630 / CIP 104966 / NBRC 100827 / IM2): mat, S-adenosylmethionine synthase (Q8ZYP7; by sequence model)
- Pyrobaculum calidifontis (strain DSM 21063 / JCM 11548 / VA1): mat, S-adenosylmethionine synthase (A3MY01; by sequence model)
- Pyrobaculum islandicum (strain DSM 4184 / JCM 9189 / GEO3): mat, S-adenosylmethionine synthase (A1RSD7; by sequence model)
- Pyrobaculum neutrophilum (strain DSM 2338 / JCM 9278 / NBRC 100436 / V24Sta) (Thermoproteus neutrophilus): mat, S-adenosylmethionine synthase (B1YC36; by sequence model)
- Pyrococcus abyssi (strain GE5 / Orsay): mat, S-adenosylmethionine synthase (Q9V1P7)
- Pyrococcus furiosus (strain ATCC 43587 / DSM 3638 / JCM 8422 / Vc1): mat, S-adenosylmethionine synthase (Q8TZW1; by sequence model)
- Pyrococcus horikoshii (strain ATCC 700860 / DSM 12428 / JCM 9974 / NBRC 100139 / OT-3): mat, S-adenosylmethionine synthase (O59488)
- Ralstonia nicotianae (strain ATCC BAA-1114 / GMI1000) (Ralstonia solanacearum): metK, S-adenosylmethionine synthase (Q8Y347; by sequence model)
- Ralstonia pickettii (strain 12J): metK, S-adenosylmethionine synthase (B2UD22; by sequence model)
- Rhizorhabdus wittichii (strain DSM 6014 / CCUG 31198 / JCM 15750 / NBRC 105917 / EY 4224 / RW1) (Sphingomonas wittichii): metK, S-adenosylmethionine synthase (A5VBQ3; by sequence model)
- Rhodococcus erythropolis (strain PR4 / NBRC 100887): metK, S-adenosylmethionine synthase (C0ZZD4; by sequence model)
- Rhodococcus jostii (strain RHA1): metK, S-adenosylmethionine synthase (Q0S0L4; by sequence model)
- Rhodococcus opacus (strain B4): metK, S-adenosylmethionine synthase (C1B4J7; by sequence model)
- Rhodopirellula baltica (strain DSM 10527 / NCIMB 13988 / SH1): metK, S-adenosylmethionine synthase (Q7URU7; by sequence model)
- Rhodopseudomonas palustris (strain BisB18): metK2, S-adenosylmethionine synthase 2 (Q20YV7; by sequence model); metK1, S-adenosylmethionine synthase 1 (Q21A46; by sequence model)
- Rhodopseudomonas palustris (strain BisB5): metK, S-adenosylmethionine synthase (Q13AQ6; by sequence model)
- Rhodopseudomonas palustris (strain HaA2): metK, S-adenosylmethionine synthase (Q2IZR2; by sequence model)
- Rhodospirillum centenum (strain ATCC 51521 / SW): metK, S-adenosylmethionine synthase (B6IVL6; by sequence model)
- Rhodospirillum rubrum (strain ATCC 11170 / ATH 1.1.1 / DSM 467 / LMG 4362 / NCIMB 8255 / S1): metK2, S-adenosylmethionine synthase 2 (Q2RMS5; by sequence model); metK1, S-adenosylmethionine synthase 1 (Q2RVX7; by sequence model)
- Rickettsia akari (strain Hartford): metK, S-adenosylmethionine synthase (A8GPW6; by sequence model)
- Rickettsia prowazekii (strain Madrid E): metK, S-adenosylmethionine synthase (P56878; by sequence model)
- Rickettsia typhi (strain ATCC VR-144 / Wilmington): metK, S-adenosylmethionine synthase (Q9RL99; by sequence model)
- Rippkaea orientalis (strain PCC 8801 / RF-1) (Cyanothece sp. (strain PCC 8801)): metK, S-adenosylmethionine synthase (B7JX26; by sequence model)
- Roseiflexus castenholzii (strain DSM 13941 / HLO8): metK, S-adenosylmethionine synthase (A7NFR6; by sequence model)
- Roseiflexus sp. (strain RS-1): metK, S-adenosylmethionine synthase (A5UQL0; by sequence model)
- Roseobacter denitrificans (strain ATCC 33942 / OCh 114) (Erythrobacter sp. (strain OCh 114)) (Roseobacter denitrificans): metK, S-adenosylmethionine synthase (Q161H0; by sequence model)
- Ruegeria pomeroyi (strain ATCC 700808 / DSM 15171 / DSS-3) (Silicibacter pomeroyi): metK, S-adenosylmethionine synthase (Q5LLL2; by sequence model)
- Ruegeria sp. (strain TM1040) (Silicibacter sp.): metK, S-adenosylmethionine synthase (Q1GK90; by sequence model)
- Ruminiclostridium cellulolyticum (strain ATCC 35319 / DSM 5812 / JCM 6584 / H10) (Clostridium cellulolyticum): metK, S-adenosylmethionine synthase (B8I4C1; by sequence model)
- Saccharolobus islandicus (strain L.S.2.15 / Lassen #1) (Sulfolobus islandicus): mat, S-adenosylmethionine synthase (C3MJ04; by sequence model)
- Saccharolobus islandicus (strain M.14.25 / Kamchatka #1) (Sulfolobus islandicus): mat, S-adenosylmethionine synthase (C3MYC2; by sequence model)
- Saccharolobus islandicus (strain M.16.27) (Sulfolobus islandicus): mat, S-adenosylmethionine synthase (C3MZQ1; by sequence model)
- Saccharolobus islandicus (strain M.16.4 / Kamchatka #3) (Sulfolobus islandicus): mat, S-adenosylmethionine synthase (C4KIY2; by sequence model)
- Saccharolobus islandicus (strain Y.G.57.14 / Yellowstone #1) (Sulfolobus islandicus): mat, S-adenosylmethionine synthase (C3N824; by sequence model)
- Saccharolobus islandicus (strain Y.N.15.51 / Yellowstone #2) (Sulfolobus islandicus): mat, S-adenosylmethionine synthase (C3NF87; by sequence model)
- Saccharolobus solfataricus (strain ATCC 35092 / DSM 1617 / JCM 11322 / P2) (Sulfolobus solfataricus): mat, S-adenosylmethionine synthase (Q980S9; by sequence model)
- Saccharomyces cerevisiae (strain ATCC 204508 / S288c) (Baker's yeast): SAM1, S-adenosylmethionine synthase 1 (P10659; curator inference; PMID:3316224); SAM2, S-adenosylmethionine synthase 2 (P19358; curator inference; PMID:3072475)
- Saccharophagus degradans (strain 2-40 / ATCC 43961 / DSM 17024): metK, S-adenosylmethionine synthase (Q21NJ5; by sequence model)
- Salinibacter ruber (strain DSM 13855 / M31): metK, S-adenosylmethionine synthase (Q2RYY4; by sequence model)
- Salinispora arenicola (strain CNS-205): metK, S-adenosylmethionine synthase (A8LY25; by sequence model)
- Salinispora tropica (strain ATCC BAA-916 / DSM 44818 / JCM 13857 / NBRC 105044 / CNB-440): metK, S-adenosylmethionine synthase (A4X626; by sequence model)
- Salmonella agona (strain SL483): metK, S-adenosylmethionine synthase (B5F5L4; by sequence model)
- Salmonella arizonae (strain ATCC BAA-731 / CDC346-86 / RSK2980): metK, S-adenosylmethionine synthase (A9MRD1; by sequence model)
- Salmonella choleraesuis (strain SC-B67): metK, S-adenosylmethionine synthase (Q57K26; by sequence model)
- Salmonella dublin (strain CT_02021853): metK, S-adenosylmethionine synthase (B5FUK0; by sequence model)
- Salmonella enteritidis PT4 (strain P125109): metK, S-adenosylmethionine synthase (B5QY66; by sequence model)
- Salmonella gallinarum (strain 287/91 / NCTC 13346): metK, S-adenosylmethionine synthase (B5RE50; by sequence model)
- Salmonella heidelberg (strain SL476): metK, S-adenosylmethionine synthase (B4THH4; by sequence model)
- Salmonella newport (strain SL254): metK, S-adenosylmethionine synthase (B4T5J6; by sequence model)
- Salmonella paratyphi A (strain AKU_12601): metK, S-adenosylmethionine synthase (B5BFP7; by sequence model)
- Salmonella paratyphi A (strain ATCC 9150 / SARB42): metK, S-adenosylmethionine synthase (Q5PJJ2; by sequence model)
- Salmonella schwarzengrund (strain CVM19633): metK, S-adenosylmethionine synthase (B4TV58; by sequence model)
- Salmonella typhi: metK, S-adenosylmethionine synthase (P66765; by sequence model)
- Salmonella typhimurium (strain LT2 / SGSC1412 / ATCC 700720): metK, S-adenosylmethionine synthase (P66764; by sequence model)
- Serratia proteamaculans (strain 568): metK, S-adenosylmethionine synthase (A8GIX9; by sequence model)
- Shewanella amazonensis (strain ATCC BAA-1098 / SB2B): metK, S-adenosylmethionine synthase (A1S9A6; by sequence model)
- Shewanella baltica (strain OS155 / ATCC BAA-1091): metK, S-adenosylmethionine synthase (A3D0T8; by sequence model)
- Shewanella baltica (strain OS185): metK, S-adenosylmethionine synthase (A6WS79; by sequence model)
- Shewanella baltica (strain OS195): metK, S-adenosylmethionine synthase (A9L1M6; by sequence model)
- Shewanella baltica (strain OS223): metK, S-adenosylmethionine synthase (B8E5U7; by sequence model)
- Shewanella denitrificans (strain OS217 / ATCC BAA-1090 / DSM 15013): metK, S-adenosylmethionine synthase (Q12QA6; by sequence model)
- Shewanella frigidimarina (strain NCIMB 400): metK, S-adenosylmethionine synthase (Q087Q9; by sequence model)
- Shewanella halifaxensis (strain HAW-EB4): metK, S-adenosylmethionine synthase (B0TUB8; by sequence model)
- Shewanella loihica (strain ATCC BAA-1088 / PV-4): metK, S-adenosylmethionine synthase (A3QAX5; by sequence model)
- Shewanella oneidensis (strain ATCC 700550 / JCM 31522 / CIP 106686 / LMG 19005 / NCIMB 14063 / MR-1): metK, S-adenosylmethionine synthase (Q8EIB4; by sequence model)
- Shewanella pealeana (strain ATCC 700345 / ANG-SQ1): metK, S-adenosylmethionine synthase (A8H0M7; by sequence model)
- Shewanella piezotolerans (strain WP3 / JCM 13877): metK, S-adenosylmethionine synthase (B8CU43; by sequence model)
- Shewanella putrefaciens (strain CN-32 / ATCC BAA-453): metK, S-adenosylmethionine synthase (A4Y3R7; by sequence model)
- Shewanella sediminis (strain HAW-EB3): metK, S-adenosylmethionine synthase (A8FRL1; by sequence model)
- Shewanella sp. (strain ANA-3): metK, S-adenosylmethionine synthase (A0L0K9; by sequence model)
- Shewanella sp. (strain MR-4): metK, S-adenosylmethionine synthase (Q0HM65; by sequence model)
- Shewanella sp. (strain MR-7): metK, S-adenosylmethionine synthase (Q0HRM1; by sequence model)
- Shewanella sp. (strain W3-18-1): metK, S-adenosylmethionine synthase (A1RN71; by sequence model)
- Shewanella woodyi (strain ATCC 51908 / MS32): metK, S-adenosylmethionine synthase (B1KF18; by sequence model)
- Shigella boydii serotype 18 (strain CDC 3083-94 / BS512): metK, S-adenosylmethionine synthase (B2U0W2; by sequence model)
- Shigella boydii serotype 4 (strain Sb227): metK, S-adenosylmethionine synthase (Q31WK4; by sequence model)
- Shigella dysenteriae serotype 1 (strain Sd197): metK, S-adenosylmethionine synthase (Q32C11; by sequence model)
- Shigella flexneri: metK, S-adenosylmethionine synthase (P0A820; by sequence model)
- Shigella flexneri serotype 5b (strain 8401): metK, S-adenosylmethionine synthase (Q0T0V0; by sequence model)
- Shigella sonnei (strain Ss046): metK, S-adenosylmethionine synthase (Q3YXS9; by sequence model)
- Shouchella clausii (strain KSM-K16) (Alkalihalobacillus clausii): metK, S-adenosylmethionine synthase (Q5WDZ8; by sequence model)
- Sodalis glossinidius (strain morsitans): metK, S-adenosylmethionine synthase (Q2NRD1; by sequence model)
- Solanum lycopersicum (Tomato) (Lycopersicon esculentum): SAM1, S-adenosylmethionine synthase 1 (P43280; by similarity); SAM2, S-adenosylmethionine synthase 2 (P43281; by similarity); SAM3, S-adenosylmethionine synthase 3 (P43282; by similarity)
- Solanum palustre (Non-tuber-performing potato) (Solanum brevidens): SAMS, S-adenosylmethionine synthase (Q6GV10; by similarity)
- Solanum tuberosum (Potato): METK1, S-adenosylmethionine synthase 1 (Q307Y9; by similarity); METK2, S-adenosylmethionine synthase 2 (Q38JH8; by similarity)
- Solidesulfovibrio magneticus (strain ATCC 700980 / DSM 13731 / RS-1) (Desulfovibrio magneticus): metK, S-adenosylmethionine synthase (C4XPZ6; by sequence model)
- Sorangium cellulosum (strain So ce56) (Polyangium cellulosum (strain So ce56)): metK, S-adenosylmethionine synthase (A9EXT3; by sequence model)
- Sphingopyxis alaskensis (strain DSM 13593 / LMG 18877 / RB2256) (Sphingomonas alaskensis): metK, S-adenosylmethionine synthase (Q1GND0; by sequence model)
- Staphylococcus aureus: metK, S-adenosylmethionine synthase (P50307; by sequence model)
- Staphylococcus aureus (strain COL): metK, S-adenosylmethionine synthase (Q5HEY9; by sequence model)
- Staphylococcus aureus (strain JH1): metK, S-adenosylmethionine synthase (A6U2Q1; by sequence model)
- Staphylococcus aureus (strain JH9): metK, S-adenosylmethionine synthase (A5ITV6; by sequence model)
- Staphylococcus aureus (strain MRSA252): metK, S-adenosylmethionine synthase (Q6GFR6; by sequence model)
- Staphylococcus aureus (strain MSSA476): metK, S-adenosylmethionine synthase (Q6G8E3; by sequence model)
- Staphylococcus aureus (strain MW2): metK, S-adenosylmethionine synthase (Q8NVZ9; by sequence model)
- Staphylococcus aureus (strain Mu3 / ATCC 700698): metK, S-adenosylmethionine synthase (A7X3N2; by sequence model)
- Staphylococcus aureus (strain Mu50 / ATCC 700699): metK, S-adenosylmethionine synthase (P66766; by sequence model)
- Staphylococcus aureus (strain N315): metK, S-adenosylmethionine synthase (P66767; by sequence model)
- Staphylococcus aureus (strain NCTC 8325 / PS 47): metK, S-adenosylmethionine synthase (Q2G1W4; by sequence model)
- Staphylococcus aureus (strain Newman): metK, S-adenosylmethionine synthase (A6QHX0; by sequence model)
- Staphylococcus aureus (strain USA300 / TCH1516): metK, S-adenosylmethionine synthase (A8Z4L2; by sequence model)
- Staphylococcus aureus (strain USA300): metK, S-adenosylmethionine synthase (Q2FFV6; by sequence model)
- Staphylococcus aureus (strain bovine RF122 / ET3-1): metK, S-adenosylmethionine synthase (Q2YTK1; by sequence model)
- Staphylococcus carnosus (strain TM300): metK, S-adenosylmethionine synthase (B9DN19; by sequence model)
- Staphylococcus epidermidis (strain ATCC 12228 / FDA PCI 1200): metK, S-adenosylmethionine synthase (Q8CNT5; by sequence model)
- Staphylococcus epidermidis (strain ATCC 35984 / DSM 28319 / BCRC 17069 / CCUG 31568 / BM 3577 / RP62A): metK, S-adenosylmethionine synthase (Q5HNB8; by sequence model)
- Staphylococcus haemolyticus (strain JCSC1435): metK, S-adenosylmethionine synthase (Q4L7C7; by sequence model)
- Staphylococcus saprophyticus subsp. saprophyticus (strain ATCC 15305 / DSM 20229 / NCIMB 8711 / NCTC 7292 / S-41): metK, S-adenosylmethionine synthase (Q49YL6; by sequence model)
- Stenotrophomonas maltophilia (strain K279a): metK, S-adenosylmethionine synthase (B2FPC7; by sequence model)
- Stenotrophomonas maltophilia (strain R551-3): metK, S-adenosylmethionine synthase (B4SK03; by sequence model)
- Streptococcus agalactiae serotype III (strain NEM316): metK, S-adenosylmethionine synthase (Q8E5Y0; by sequence model)
- Streptococcus agalactiae serotype Ia (strain ATCC 27591 / A909 / CDC SS700): metK, S-adenosylmethionine synthase (Q3K1M7; by sequence model)
- Streptococcus agalactiae serotype V (strain ATCC BAA-611 / 2603 V/R): metK, S-adenosylmethionine synthase (Q8E0A3; by sequence model)
- Streptococcus equi subsp. equi (strain 4047): metK, S-adenosylmethionine synthase (C0M9M7; by sequence model)
- Streptococcus equi subsp. zooepidemicus (strain H70): metK, S-adenosylmethionine synthase (C0MCM1; by sequence model)
- Streptococcus equi subsp. zooepidemicus (strain MGCS10565): metK, S-adenosylmethionine synthase (B4U228; by sequence model)
- Streptococcus gordonii (strain Challis / ATCC 35105 / BCRC 15272 / CH1 / DL1 / V288): metK, S-adenosylmethionine synthase (A8AWW6; by sequence model)
- Streptococcus mutans serotype c (strain ATCC 700610 / UA159): metK, S-adenosylmethionine synthase (Q8DT23; by sequence model)
- Streptococcus pneumoniae (strain 70585): metK, S-adenosylmethionine synthase (C1C6A5; by sequence model)
- Streptococcus pneumoniae (strain ATCC 700669 / Spain 23F-1): metK, S-adenosylmethionine synthase (B8ZNB7; by sequence model)
- Streptococcus pneumoniae (strain ATCC BAA-255 / R6): metK, S-adenosylmethionine synthase (Q8DQH0; by sequence model)
- Streptococcus pneumoniae (strain CGSP14): metK, S-adenosylmethionine synthase (B2INE5; by sequence model)
- Streptococcus pneumoniae (strain Hungary19A-6): metK, S-adenosylmethionine synthase (B1IAT8; by sequence model)
- Streptococcus pneumoniae (strain JJA): metK, S-adenosylmethionine synthase (C1CDB0; by sequence model)
- Streptococcus pneumoniae (strain P1031): metK, S-adenosylmethionine synthase (C1CJL0; by sequence model)
- Streptococcus pneumoniae (strain Taiwan19F-14): metK, S-adenosylmethionine synthase (C1CQM2; by sequence model)
- Streptococcus pneumoniae serotype 19F (strain G54): metK, S-adenosylmethionine synthase (B5E364; by sequence model)
- Streptococcus pneumoniae serotype 2 (strain D39 / NCTC 7466): metK, S-adenosylmethionine synthase (Q04LE0; by sequence model)
- Streptococcus pneumoniae serotype 4 (strain ATCC BAA-334 / TIGR4): metK, S-adenosylmethionine synthase (Q97RN9; by sequence model)
- Streptococcus pyogenes serotype M1: metK, S-adenosylmethionine synthase (Q99Z77; by sequence model)
- Streptococcus pyogenes serotype M12 (strain MGAS2096): metK, S-adenosylmethionine synthase (Q1JB36; by sequence model)
- Streptococcus pyogenes serotype M12 (strain MGAS9429): metK, S-adenosylmethionine synthase (Q1JL80; by sequence model)
- Streptococcus pyogenes serotype M18 (strain MGAS8232): metK, S-adenosylmethionine synthase (Q8P0G6; by sequence model)
- Streptococcus pyogenes serotype M2 (strain MGAS10270): metK, S-adenosylmethionine synthase (Q1JGA1; by sequence model)
- Streptococcus pyogenes serotype M28 (strain MGAS6180): metK, S-adenosylmethionine synthase (Q48SU7; by sequence model)
- Streptococcus pyogenes serotype M3 (strain ATCC BAA-595 / MGAS315): metK, S-adenosylmethionine synthase (P0DF54; by sequence model)
- Streptococcus pyogenes serotype M3 (strain SSI-1): metK, S-adenosylmethionine synthase (P0DF55; by sequence model)
- Streptococcus pyogenes serotype M4 (strain MGAS10750): metK, S-adenosylmethionine synthase (Q1J626; by sequence model)
- Streptococcus pyogenes serotype M49 (strain NZ131): metK, S-adenosylmethionine synthase (B5XM14; by sequence model)
- Streptococcus pyogenes serotype M5 (strain Manfredo): metK, S-adenosylmethionine synthase (A2RE06; by sequence model)
- Streptococcus pyogenes serotype M6 (strain ATCC BAA-946 / MGAS10394): metK, S-adenosylmethionine synthase (Q5XBJ6; by sequence model)
- Streptococcus sanguinis (strain SK36): metK, S-adenosylmethionine synthase (A3CNY4; by sequence model)
- Streptococcus suis (strain 05ZYH33): metK, S-adenosylmethionine synthase (A4VWU8; by sequence model)
- Streptococcus suis (strain 98HAH33): metK, S-adenosylmethionine synthase (A4W351; by sequence model)
- Streptococcus thermophilus (strain ATCC BAA-250 / LMG 18311): metK, S-adenosylmethionine synthase (Q5M434; by sequence model)
- Streptococcus thermophilus (strain CNRZ 1066): metK, S-adenosylmethionine synthase (Q5LZI0; by sequence model)
- Streptococcus uberis (strain ATCC BAA-854 / 0140J): metK, S-adenosylmethionine synthase (B9DSM6; by sequence model)
- Streptomyces avermitilis (strain ATCC 31267 / DSM 46492 / JCM 5070 / NBRC 14893 / NCIMB 12804 / NRRL 8165 / MA-4680): metK, S-adenosylmethionine synthase (Q827Q0; by sequence model)
- Streptomyces coelicolor (strain ATCC BAA-471 / A3(2) / M145): metK, S-adenosylmethionine synthase (Q9L0Y3; by sequence model)
- Streptomyces fradiae (Streptomyces roseoflavus): metK, S-adenosylmethionine synthase (Q938W7; by sequence model)
- Streptomyces griseus subsp. griseus (strain JCM 4626 / CBS 651.72 / NBRC 13350 / KCC S-0626 / ISP 5235): metK, S-adenosylmethionine synthase (B1W470; by sequence model)
- Streptomyces spectabilis: metK, S-adenosylmethionine synthase (Q9X4Q2; by sequence model)
- Stutzerimonas stutzeri (strain A1501) (Pseudomonas stutzeri): metK, S-adenosylmethionine synthase (A4VRE8; by sequence model)
- Suaeda salsa (Narrow-saline seepweed) (Chenopodium salsum): METK2, S-adenosylmethionine synthase 2 (Q9FPL6; by similarity)
- Sulfolobus acidocaldarius (strain ATCC 33909 / DSM 639 / JCM 8929 / NBRC 15157 / NCIMB 11770): mat, S-adenosylmethionine synthase (Q4JAL1; by sequence model)
- Sulfurimonas denitrificans (strain ATCC 33889 / DSM 1251) (Thiomicrospira denitrificans (strain ATCC 33889 / DSM 1251)): metK, S-adenosylmethionine synthase (Q30PN0; by sequence model)
- Sulfurisphaera tokodaii (strain DSM 16993 / JCM 10545 / NBRC 100140 / 7) (Sulfolobus tokodaii): mat, S-adenosylmethionine synthase (Q976F3; by sequence model)
- Sulfurovum sp. (strain NBC37-1): metK, S-adenosylmethionine synthase (A6QBY6; by sequence model)
- Symbiobacterium thermophilum (strain DSM 24528 / JCM 14929 / IAM 14863 / T): metK, S-adenosylmethionine synthase (Q67T90; by sequence model)
- Synechococcus elongatus (strain ATCC 33912 / PCC 7942 / FACHB-805) (Anacystis nidulans R2): metK, S-adenosylmethionine synthase (Q31KC6; by sequence model)
- Synechococcus sp. (strain ATCC 27144 / PCC 6301 / SAUG 1402/1) (Anacystis nidulans): metK, S-adenosylmethionine synthase (Q5N1I9; by sequence model)
- Synechococcus sp. (strain CC9311): metK, S-adenosylmethionine synthase (Q0ICR7; by sequence model)
- Synechococcus sp. (strain CC9605): metK, S-adenosylmethionine synthase (Q3AME2; by sequence model)
- Synechococcus sp. (strain CC9902): metK, S-adenosylmethionine synthase (Q3AWE6; by sequence model)
- Synechococcus sp. (strain JA-2-3B'a(2-13)) (Cyanobacteria bacterium Yellowstone B-Prime): metK, S-adenosylmethionine synthase (Q2JIN3; by sequence model)
- Synechococcus sp. (strain JA-3-3Ab) (Cyanobacteria bacterium Yellowstone A-Prime): metK, S-adenosylmethionine synthase (Q2JV74; by sequence model)
- Synechococcus sp. (strain RCC307): metK, S-adenosylmethionine synthase (A5GR07; by sequence model)
- Synechococcus sp. (strain WH7803): metK, S-adenosylmethionine synthase (A5GJ24; by sequence model)
- Synechocystis sp. (strain ATCC 27184 / PCC 6803 / Kazusa): metK, S-adenosylmethionine synthase (P72871; by sequence model)
- Syntrophobacter fumaroxidans (strain DSM 10017 / MPOB): metK, S-adenosylmethionine synthase (A0LF65; by sequence model)
- Syntrophomonas wolfei subsp. wolfei (strain DSM 2245B / Goettingen): metK, S-adenosylmethionine synthase (Q0AXL1; by sequence model)
- Syntrophotalea carbinolica (strain DSM 2380 / NBRC 103641 / GraBd1) (Pelobacter carbinolicus): metK, S-adenosylmethionine synthase (Q3A388; by sequence model)
- Teredinibacter turnerae (strain ATCC 39867 / T7901): metK, S-adenosylmethionine synthase (C5BTQ4; by sequence model)
- Thermoanaerobacter pseudethanolicus (strain ATCC 33223 / 39E) (Clostridium thermohydrosulfuricum): metK, S-adenosylmethionine synthase (B0KC73; by sequence model)
- Thermobifida fusca (strain YX): metK, S-adenosylmethionine synthase (Q47R14; by sequence model)
- Thermococcus gammatolerans (strain DSM 15229 / JCM 11827 / EJ3): mat, S-adenosylmethionine synthase (C5A4B7; by sequence model)
- Thermococcus kodakarensis (strain ATCC BAA-918 / JCM 12380 / KOD1) (Pyrococcus kodakaraensis (strain KOD1)): mat, S-adenosylmethionine synthase (Q5JF22; by sequence model)
- Thermococcus onnurineus (strain NA1): mat, S-adenosylmethionine synthase (B6YUL1; by sequence model)
- Thermoplasma acidophilum (strain ATCC 25905 / DSM 1728 / JCM 9062 / NBRC 15155 / AMRC-C165): mat, S-adenosylmethionine synthase (Q9HM12)
- Thermoplasma volcanium (strain ATCC 51530 / DSM 4299 / JCM 9571 / NBRC 15438 / GSS1): mat, S-adenosylmethionine synthase (Q97CT6; by sequence model)
- Thermosipho africanus (strain TCF52B): metK, S-adenosylmethionine synthase (B7IEV2; by sequence model)
- Thermosipho melanesiensis (strain DSM 12029 / CIP 104789 / BI429): metK, S-adenosylmethionine synthase (A6LNU4; by sequence model)
- Thermosynechococcus vestitus (strain NIES-2133 / IAM M-273 / BP-1): metK, S-adenosylmethionine synthase (Q8DK88; by sequence model)
- Thermotoga maritima (strain ATCC 43589 / DSM 3109 / JCM 10099 / NBRC 100826 / MSB8): metK, S-adenosylmethionine synthase (Q9X1Y8; by sequence model)
- Thermotoga neapolitana (strain ATCC 49049 / DSM 4359 / NBRC 107923 / NS-E): metK, S-adenosylmethionine synthase (B9K7H2; by sequence model)
- Thermotoga petrophila (strain ATCC BAA-488 / DSM 13995 / JCM 10881 / RKU-1): metK, S-adenosylmethionine synthase (A5ILS4; by sequence model)
- Thermotoga sp. (strain RQ2): metK, S-adenosylmethionine synthase (B1LB17; by sequence model)
- Thermus thermophilus (strain ATCC 27634 / DSM 579 / HB8): metK, S-adenosylmethionine synthase (Q5SHT8; by sequence model)
- Thermus thermophilus (strain ATCC BAA-163 / DSM 7039 / HB27): metK, S-adenosylmethionine synthase (Q72I53; by sequence model)
- Thiobacillus denitrificans (strain ATCC 25259 / T1): metK, S-adenosylmethionine synthase (Q3SFY2; by sequence model)
- Treponema denticola (strain ATCC 35405 / DSM 14222 / CIP 103919 / JCM 8153 / KCTC 15104): metK, S-adenosylmethionine synthase (Q73JR4; by sequence model)
- Treponema pallidum (strain DSM 117211 / Nichols): metK, S-adenosylmethionine synthase (O83772; by sequence model)
- Treponema pallidum subsp. pallidum (strain SS14): metK, S-adenosylmethionine synthase (B2S433; by sequence model)
- Trichodesmium erythraeum (strain IMS101): metK, S-adenosylmethionine synthase (Q10VU5; by sequence model)
- Trichormus variabilis (strain ATCC 29413 / PCC 7937) (Anabaena variabilis): metK, S-adenosylmethionine synthase (Q3MF32; by sequence model)
- Triticum aestivum (Wheat): SAMS, S-adenosylmethionine synthase (B0LXM0; by similarity)
- Triticum monococcum (Einkorn wheat) (Crithodium monococcum): SAMS1, S-adenosylmethionine synthase 1 (A6XMY9; by similarity)
- Tropheryma whipplei (strain TW08/27) (Whipple's bacillus): metK, S-adenosylmethionine synthase (Q83HT7; by sequence model)
- Tropheryma whipplei (strain Twist) (Whipple's bacillus): metK, S-adenosylmethionine synthase (Q83GE4; by sequence model)
- Variovorax paradoxus (strain S110): metK, S-adenosylmethionine synthase (C5CQF1; by sequence model)
- Verminephrobacter eiseniae (strain EF01-2): metK, S-adenosylmethionine synthase (A1WSC8; by sequence model)
- Vibrio atlanticus (strain LGP32) (Vibrio splendidus (strain Mel32)): metK, S-adenosylmethionine synthase (B7VKB3; by sequence model)
- Vibrio campbellii (strain ATCC BAA-1116): metK, S-adenosylmethionine synthase (A7MTQ7; by sequence model)
- Vibrio cholerae serotype O1 (strain ATCC 39315 / El Tor Inaba N16961): metK, S-adenosylmethionine synthase (Q9KUP3; by sequence model)
- Vibrio cholerae serotype O1 (strain ATCC 39541 / Classical Ogawa 395 / O395): metK, S-adenosylmethionine synthase (A5F9H4; by sequence model)
- Vibrio cholerae serotype O1 (strain M66-2): metK, S-adenosylmethionine synthase (C3LRY9; by sequence model)
- Vibrio parahaemolyticus serotype O3:K6 (strain RIMD 2210633): metK, S-adenosylmethionine synthase (Q87LK6; by sequence model)
- Vibrio vulnificus (strain CMCP6): metK, S-adenosylmethionine synthase (Q8DCA3; by sequence model)
- Vibrio vulnificus (strain YJ016): metK, S-adenosylmethionine synthase (Q7MHK6; by sequence model)
- Vitis vinifera (Grape): METK2, S-adenosylmethionine synthase 2 (A7NVX9; by similarity); METK1, S-adenosylmethionine synthase 1 (A7PQS0; by similarity); METK4, S-adenosylmethionine synthase 4 (A7PRJ6; by similarity); METK5, S-adenosylmethionine synthase 5 (A7Q0V4; by similarity); METK3, S-adenosylmethionine synthase 3 (A7QJG1; by similarity)
- Wigglesworthia glossinidia brevipalpis: metK, S-adenosylmethionine synthase (Q8D2N8; by sequence model)
- Wolinella succinogenes (strain ATCC 29543 / DSM 1740 / CCUG 13145 / JCM 31913 / LMG 7466 / NCTC 11488 / FDC 602W) (Vibrio succinogenes): metK, S-adenosylmethionine synthase (Q7M7Z2; by sequence model)
- Xanthomonas campestris pv. campestris (strain 8004): metK, S-adenosylmethionine synthase (Q4UR08; by sequence model)
- Xanthomonas campestris pv. campestris (strain ATCC 33913 / DSM 3586 / NCPPB 528 / LMG 568 / P 25): metK, S-adenosylmethionine synthase (Q8PCH3; by sequence model)
- Xanthomonas campestris pv. campestris (strain B100): metK, S-adenosylmethionine synthase (B0RV66; by sequence model)
- Xanthomonas citri pv. citri (strain 306): metK, S-adenosylmethionine synthase (Q8PP75; by sequence model)
- Xanthomonas euvesicatoria pv. vesicatoria (strain 85-10) (Xanthomonas campestris pv. vesicatoria): metK, S-adenosylmethionine synthase (Q3BXB7; by sequence model)
- Xanthomonas oryzae pv. oryzae (strain KACC10331 / KXO85): metK, S-adenosylmethionine synthase (Q5GW76; by sequence model)
- Xanthomonas oryzae pv. oryzae (strain MAFF 311018): metK, S-adenosylmethionine synthase (Q2NZF1; by sequence model)
- Xanthomonas oryzae pv. oryzae (strain PXO99A): metK, S-adenosylmethionine synthase (B2SPP5; by sequence model)
- Xylella fastidiosa (strain 9a5c): metK, S-adenosylmethionine synthase (Q9PGB0; by sequence model)
- Xylella fastidiosa (strain M12): metK, S-adenosylmethionine synthase (B0U4E7; by sequence model)
- Xylella fastidiosa (strain M23): metK, S-adenosylmethionine synthase (B2I898; by sequence model)
- Xylella fastidiosa (strain Temecula1 / ATCC 700964): metK, S-adenosylmethionine synthase (Q87AY6; by sequence model)
- Yersinia enterocolitica serotype O:8 / biotype 1B (strain NCTC 13174 / 8081): metK, S-adenosylmethionine synthase (A1JPS4; by sequence model)
- Yersinia pestis: metK, S-adenosylmethionine synthase (Q8ZHG7; by sequence model)
- Yersinia pestis (strain Pestoides F): metK, S-adenosylmethionine synthase (A4TI83; by sequence model)
- Yersinia pestis bv. Antiqua (strain Angola): metK, S-adenosylmethionine synthase (A9R314; by sequence model)
- Yersinia pestis bv. Antiqua (strain Antiqua): metK, S-adenosylmethionine synthase (Q1CB69; by sequence model)
- Yersinia pestis bv. Antiqua (strain Nepal516): metK, S-adenosylmethionine synthase (Q1CEX6; by sequence model)
- Yersinia pseudotuberculosis serotype I (strain IP32953): metK, S-adenosylmethionine synthase (Q666P5; by sequence model)
- Yersinia pseudotuberculosis serotype IB (strain PB1/+): metK, S-adenosylmethionine synthase (B2K0S7; by sequence model)
- Yersinia pseudotuberculosis serotype O:1b (strain IP 31758): metK, S-adenosylmethionine synthase (A7FEZ7; by sequence model)
- Yersinia pseudotuberculosis serotype O:3 (strain YPIII): metK, S-adenosylmethionine synthase (B1JNQ2; by sequence model)
- Zea mays (Maize): METK, Probable S-adenosylmethionine synthase (P80616; by similarity)
- Zymomonas mobilis subsp. mobilis (strain ATCC 31821 / ZM4 / CP4): metK, S-adenosylmethionine synthase (Q5NQV7; by sequence model)

Literature: PMID:13416303, PMID:38631157, PMID:13084611, PMID:10644686, PMID:25075345, PMID:11698393, PMID:9037140, PMID:10660563, PMID:23189196, PMID:13538985
